SNCG: innate immunity interactions
Curated in InnateDB. Organism: Homo sapiens.

- GRK5 phosphorylates SNCG (phosphorylation reaction; SNCG as enzyme target, GRK5 as enzyme). protein kinase assay, PMID 10852916